Automatic matches of the figure's words to Homo sapiens gene names (unchecked): CDK2, RBX1, CUL1, SKP1, CUL3, CDC34

Caption: A model for cyclin E degradation regulated by two E3 ligases. Both Cul1 and Cul3 are involved the regulation of cyclin E levels in mammalian cells. There are two possible mechanisms for these two ligase complexes to share a substrate. One, the parallel pathway model shown in the upper panel, would propose that both complexes work on the ubiquitination of cyclin E independently through different degrons and signaling pathways. In this model, both ligases are required for efficient degradation; however, loss of either one results in a modest reduction in cyclin E levels. The other model, the cooperative pathway shown in the lower panel, suggests that both complexes are needed, either because one passes the substrate to the other or each one marks cyclin E differently, and both sets of signals are required for efficient degradation. Ubiquitin molecules are represented by the multiple red spheres attached to cyclin E.
Paper: Constitutive Turnover of Cyclin E by Cul3 Maintains Quiescence  . Justina D. McEvoy, et al. Mol Cell Biol. 2007 May;27(10):3651-3666. PMC1899986, F8
Pathway figure: A model for cyclin E degradation regulated by two E3 ligases
